SA 4503
Rattus, Comparative Toxicogenomics Database, MeSH C101789

SA 4503 binds to protein:
- SIGMAR1 (PMID 17631546)
